MNXR168078: reaction in the MetaNetX namespace

Reaction: 3-oxotetradecanoyl-[ACP] (MNXM1091255) + holo-[ACP] (MNXM1091285) + CO2 (MNXM13) = Dodecanoyl-[acyl-carrier protein] (MNXM726234) + carboxyacetyl-[acyl-carrier protein] (MNXM731937)
Not balanced or not checked.
Compounds:
- 3-oxotetradecanoyl-[ACP] (MNXM1091255; rheaG:9645)
- holo-[ACP] (MNXM1091285; rheaG:9685)
- CO2 (MNXM13; chebi:16526), CO2, charge 0, SMILES O=C=O
- Dodecanoyl-[acyl-carrier protein] (MNXM726234; keggC:C05223), C12H23OS*, charge 0, SMILES [*]SC(=O)CCCCCCCCCCC
- carboxyacetyl-[acyl-carrier protein] (MNXM731937; chebi:17330), C3H3O3S*, charge 0, SMILES [*]SC(=O)CC(=O)O

The same reaction in each source database:
- Rhea 41884: dodecanoyl-[ACP] + malonyl-[ACP] + H(+) = 3-oxotetradecanoyl-[ACP] + holo-[ACP] + CO2
